Capn1 (MGI:MGI:88263)
Organism: Mus musculus
Type: Gene Ontology causal activity model

Annotated activities:
- Capn1 has calcium-dependent cysteine-type endopeptidase activity [sequence orthology: PMID 17646163]
- Capn1 acts causally upstream of or within mammary gland involution [mutant phenotype: PMID 22555453]
- Capn1 acts causally upstream of or within receptor catabolic process [direct assay: PMID 17529984]
- Capn1 acts causally upstream of or within proteolysis (occurs in mammary gland; input Lamp2) [mutant phenotype: PMID 22555453]
- Capn1 has protein binding; input Grin2b [physical interaction: PMID 17529984]
- Capn1 has protein binding; input Cdk5 [physical interaction: PMID 17529984]
Other statements:
- Capn1 (located in cytosol (part of mammary gland)) [direct assay: PMID 22555453]
- Capn1 (located in lysosome (part of mammary gland)) [direct assay: PMID 22555453]
- Capn1 (located in mitochondrion (part of mammary gland)) [direct assay: PMID 22555453]